probable ATP-dependent RNA helicase (PA3466); also called srmB

Organism: Pseudomonas aeruginosa PAO1
Location: Cytoplasmic
Specific function: ATP-dependent helicase activity, ATP binding, nucleic acid binding

Gene Ontology:
Function: ATP-dependent helicase activity; ATP binding; nucleic acid binding